Ido1 (MGI:MGI:96416)
Organism: Mus musculus
Type: Gene Ontology causal activity model

Annotated activities:
- Ido1 has L-tryptophan 2,3-dioxygenase activity [PMID 11751753]
- Ido1 acts causally upstream of or within kynurenic acid biosynthetic process [PMID 19234212]
- Ido1 acts causally upstream of or within L-tryptophan catabolic process [PMID 2419335]
- Ido1 acts causally upstream of or within inflammatory response [PMID 18480171]
- Ido1 acts causally upstream of or within positive regulation of chronic inflammatory response [PMID 18436652]
- Ido1 acts causally upstream of or within positive regulation of type 2 immune response [PMID 18436652]
- Ido1 acts causally upstream of or within positive regulation of T cell tolerance induction [PMID 9712583]
- Ido1 acts causally upstream of or within negative regulation of T cell apoptotic process [PMID 18077788]
- Ido1 acts causally upstream of or within multicellular organismal response to stress [PMID 19234218]
- Ido1 acts causally upstream of or within positive regulation of interleukin-12 production [PMID 19234212]
- Ido1 acts causally upstream of or within negative regulation of activated T cell proliferation [PMID 18077788]
- Ido1 acts causally upstream of or within defense response [PMID 2419335]
- Ido1 acts causally upstream of or within swimming behavior [PMID 19234218]
- Ido1 acts causally upstream of or within cytokine production involved in inflammatory response [PMID 19234212]
- Ido1 acts causally upstream of or within negative regulation of interleukin-10 production [PMID 19234212]
- Ido1 acts causally upstream of or within response to lipopolysaccharide [PMID 19234212]
- Ido1 acts causally upstream of or within positive regulation of apoptotic process (occurs in metanephros) [PMID 18480171]
- Ido1 acts causally upstream of or within negative regulation of T cell proliferation [PMID 18077788]
Other statements:
- Ido1 (located in cytoplasm (part of lymph node)) [PMID 19741271]
- Ido1 (located in cytoplasm) [PMID 17671174]
- Ido1 (located in smooth muscle contractile fiber (part of prostate gland)) [PMID 19741271]
- Ido1 (located in stereocilium bundle (part of epithelial cell)) [PMID 19741271]